Organism: Aquifex aeolicus (strain VF5)

Sub-pathway: chorismate from D-erythrose 4-phosphate and phosphoenolpyruvate
Step 3 of 7: 3-dehydroquinate dehydratase, gene aroD (aq_021), UniProt O66440, EC 4.2.1.10
  3-dehydroquinate = 3-dehydroshikimate + H2O [RHEA:21096]
  Function: Involved in the third step of the chorismate pathway, which leads to the biosynthesis of aromatic amino acids. Catalyzes the cis-dehydration of 3-dehydroquinate (DHQ) and introduces the first double bond of the aromatic ring to yield 3-dehydroshikimate.
  Evidence for the pathway: by sequence model
Step 4 of 7: Shikimate dehydrogenase (NADP(+)), gene aroE (aq_901), UniProt O67049, EC 1.1.1.25
  shikimate + NADP(+) = 3-dehydroshikimate + NADPH + H(+) [RHEA:17737] PMID:17649975
  Function: Involved in the biosynthesis of the chorismate, which leads to the biosynthesis of aromatic amino acids. Catalyzes the reversible NADPH linked reduction of 3-dehydroshikimate (DHSA) to yield shikimate (SA).
  Evidence for the pathway: by sequence model
Step 5 of 7: Shikimate kinase, gene aroK (aq_2177), UniProt O67925, EC 2.7.1.71
  shikimate + ATP = 3-phosphoshikimate + ADP + H(+) [RHEA:13121]
  Cofactors: Mg(2+)
  Location: Cytoplasm
  Function: Catalyzes the specific phosphorylation of the 3-hydroxyl group of shikimic acid using ATP as a cosubstrate.
  Evidence for the pathway: by sequence model
Step 6 of 7: 3-phosphoshikimate 1-carboxyvinyltransferase, gene aroA (aq_1536), UniProt O67494, EC 2.5.1.19
  3-phosphoshikimate + phosphoenolpyruvate => 5-O-(1-carboxyvinyl)-3-phosphoshikimate + phosphate [RHEA:21256]
  Location: Cytoplasm
  Function: Catalyzes the transfer of the enolpyruvyl moiety of phosphoenolpyruvate (PEP) to the 5-hydroxyl of shikimate-3-phosphate (S3P) to produce enolpyruvyl shikimate-3-phosphate and inorganic phosphate.
  Evidence for the pathway: by sequence model
Step 7 of 7: Chorismate synthase, gene aroC (aq_081), UniProt O66493, EC 4.2.3.5
  5-O-(1-carboxyvinyl)-3-phosphoshikimate = chorismate + phosphate [RHEA:21020]
  Cofactors: FMNH2
  Evidence for the pathway: by sequence model

Pathway: chorismate biosynthesis (metabolic intermediate biosynthesis) in Aquifex aeolicus (strain VF5).
